Reaction catalysed:
- D-mannitol + NAD(+) = D-fructose + NADH + H(+)
Rhea reactions: D-mannitol + NAD(+) = D-fructose + NADH + H(+) (RHEA:12084)

Swiss-Prot proteins (14 in 13 organisms):
- Aspergillus clavatus (strain ATCC 1007 / CBS 513.65 / DSM 816 / NCTC 3887 / NRRL 1 / QM 1276 / 107): ACLA_078730 (A1CLZ5)
- Aspergillus fischeri (strain ATCC 1020 / DSM 3700 / CBS 544.65 / FGSC A1164 / JCM 1740 / NRRL 181 / WB 181) (Neosartorya fischeri): NFIA_101920 (A1CVQ6)
- Aspergillus fumigatus (strain ATCC MYA-4609 / CBS 101355 / FGSC A1100 / Af293) (Neosartorya fumigata): AFUA_4G14450 (Q4WQY4)
- Aspergillus fumigatus (strain CBS 144.89 / FGSC A1163 / CEA10) (Neosartorya fumigata): AFUB_071700 (B0Y581)
- Aspergillus nidulans (strain FGSC A4 / ATCC 38163 / CBS 112.46 / NRRL 194 / M139) (Emericella nidulans): AN2815 (Q5B9G5)
- Aspergillus niger (strain ATCC MYA-4892 / CBS 513.88 / FGSC A1513): An03g02430 (A2QGA1)
- Aspergillus oryzae (strain ATCC 42149 / RIB 40) (Yellow koji mold): AO090011000230 (Q2U100)
- Aspergillus terreus (strain NIH 2624 / FGSC A1156): ATEG_01190 (Q0CYP4)
- Cereibacter sphaeroides (Rhodobacter sphaeroides): mtlK (P33216)
- Parastagonospora nodorum (strain SN15 / ATCC MYA-4574 / FGSC 10173) (Glume blotch fungus) (Phaeosphaeria nodorum): SNOG_09898 (Q0UEB6)
- Pyrenophora tritici-repentis (strain Pt-1C-BFP) (Wheat tan spot fungus) (Drechslera tritici-repentis): PTRG_03680 (B2W2N2)
- Pyricularia oryzae (strain 70-15 / ATCC MYA-4617 / FGSC 8958) (Rice blast fungus) (Magnaporthe oryzae): MGCH7_ch7g1113 (A4QQN1)
- Saccharomyces cerevisiae (strain ATCC 204508 / S288c) (Baker's yeast): DSF1 (P0CX08), MAN2 (P0CX09)

This is EC 1.1.1.67, mannitol 2-dehydrogenase.
Other names: mannitol dehydrogenase
Class: Oxidoreductases (EC 1.-.-.-) > Acting on the CH-OH group of donors (EC 1.1.-.-) > With NAD(+) or NADP(+) as acceptor (EC 1.1.1.-)
